A human signalling or metabolic network element (an asterisk marks a variant)

[Definition]
HTT* -> MLK2 -> MKK7 -> JNK

[Steps]
Step 1: HTT* activates MLK2 (MAP3K10).
Step 2: MLK2 activates MKK7 (MAP2K7).
Step 3: MKK7 activates JNK (MAPK8, MAPK9, MAPK10).

[Variants]
* 3064v1 (HTT*)  HTT mutation

[Genes]
* HTT; huntingtin (GeneID 3064)
* MAP3K10; mitogen-activated protein kinase kinase kinase 10 (GeneID 4294)
* MAP2K7; mitogen-activated protein kinase kinase 7 (GeneID 5609)
* MAPK8; mitogen-activated protein kinase 8 (GeneID 5599)
* MAPK9; mitogen-activated protein kinase 9 (GeneID 5601)
* MAPK10; mitogen-activated protein kinase 10 (GeneID 5602)

Name of this network: Mutation-caused aberrant Htt to TNF-JNK signaling pathway
KEGG network element N00992, Homo sapiens
Type: Variant

[Network maps]
* Huntington disease (nt06461)

[Pathways]
* Huntington disease (hsa05016)

[Diseases]
* Huntington disease (H00059)

[References]
* Borrell-Pages M et al. Huntington's disease: from huntingtin function and dysfunction to therapeutic strategies. Cell Mol Life Sci 63:2642-60 (2006) doi:10.1007/s00018-006-6242-0
* Bowles KR and Jones L. Kinase signalling in Huntington's disease. J Huntingtons Dis 3:89-123 (2014) doi:10.3233/JHD-140106
